MNXR199909: reaction in the MetaNetX namespace

Reaction: S-adenosyl-L-homocysteine + dTDP-sibirosamine + H(+) = S-adenosyl-L-methionine + dTDP-4-amino-4-deoxy-3-methyl-beta-L-rhamnose
Mass and charge balanced.
Compounds:
- S-adenosyl-L-homocysteine (MNXM1102167; chebi:57856), C14H20N6O5S, charge 0, SMILES NC1=NC=NC2=C1N=CN2[C@@H]1O[C@H](CSCC[C@H]([NH3+])C(=O)[O-])[C@@H](O)[C@H]1O
- dTDP-sibirosamine (MNXM1559811; metacycM:CPD-25724), C18H30N3O14P2, charge -1, SMILES C[NH2+][C@H]1[C@H](C)O[C@H](OP(=O)([O-])OP(=O)([O-])OC[C@H]2O[C@@H](N3C=C(C)C(=O)NC3=O)C[C@@H]2O)[C@H](O)[C@]1(C)O
- H(+) (MNXM1; mnx:PROTON), H, charge 1, SMILES [H+]
- S-adenosyl-L-methionine (MNXM1363767; chebi:59789), C15H23N6O5S, charge 1, SMILES C[S+](CC[C@H]([NH3+])C(=O)[O-])C[C@H]1O[C@@H](N2C=NC3=C2N=CN=C3N)[C@H](O)[C@@H]1O
- dTDP-4-amino-4-deoxy-3-methyl-beta-L-rhamnose (MNXM1559810; metacycM:CPD-25723), C17H28N3O14P2, charge -1, SMILES CC1=CN([C@H]2C[C@H](O)[C@@H](COP(=O)([O-])OP(=O)([O-])O[C@H]3O[C@@H](C)[C@H]([NH3+])[C@@](C)(O)[C@H]3O)O2)C(=O)NC1=O
EC numbers: 2.1.1

The same reaction in each source database:
- MetaCyc RXN-23240: S-adenosyl-L-methionine + dTDP-4-amino-4-deoxy-3-methyl-beta-L-rhamnose => dTDP-sibirosamine + S-adenosyl-L-homocysteine + H+
